ptbp1a (ZFIN:ZDB-GENE-050522-492)
Organism: Danio rerio
Type: Gene Ontology causal activity model

Annotated activities:
- ptbp1a acts causally upstream of or within positive regulation of cortical granule exocytosis by positive regulation of cytosolic calcium ion concentration [mutant phenotype: PMID 19666827]
- ptbp1a acts causally upstream of or within negative regulation of Notch signaling pathway [mutant phenotype: PMID 19197356]
- ptbp1a acts causally upstream of or within intestinal epithelial structure maintenance [mutant phenotype: PMID 19197356]
- ptbp1a acts causally upstream of or within dorsal/ventral pattern formation [mutant phenotype: PMID 19666827]